Caption: The Integrated Stress Response (ISR). The PERK pathway of the UPR is also a member of the ISR. Various stressors, including ER stress, amino acid deficiency, ultraviolet rays, heat, ROSs, and heme deficiency, can activate one or more of the four eIF2α kinases: PERK, HRI, GCN2, and PKR. The ISR hinges on eIF2α, which is phosphorylated by the four kinases. Phosphorylated eIF2α binds eIF2β, a key component of an essential complex involved in initiating protein translation, to inhibit global protein synthesis, except ATF4 and ATF4-regulated genes like CHOP. ATF4 positively regulates expression of cytoprotective genes, as well as upregulating CHOP, which can induce apoptosis under chronic ER stress conditions. Independent of the ISR, ER stress-induced activation of the PERK pathway can also enhance the anti-oxidant response by upregulating genes via the direct phosphorylation of nuclear factor erythroid 2-related factor (Nrf)2.
Paper: The Impact of Endoplasmic Reticulum-Associated Protein Modifications, Folding and Degradation on Lung Structure and Function. Emily M. Nakada, et al. Front Physiol. 2021;12:665622. PMC8188853, F4
Pathway figure: Impact of Endoplasmic Reticulum-Associated Protein Modifications, Folding and Degradation on Lung Structure and Function
